Reaction: Periplasmic lipopolysaccharide group O:7 with a short O antigen polysaccharide [side 1] = Periplasmic lipopolysaccharide group O:7 with a short O antigen polysaccharide [side 2]
Mass and charge balanced. Transport between compartments.

The same reaction in each source database:
- BiGG: Periplasmic lipopolysaccharide group O:7 with a short O antigen polysaccharide [model boundary] = Periplasmic lipopolysaccharide group O:7 with a short O antigen polysaccharide [extracellular]
- BiGG: Periplasmic lipopolysaccharide group O:7 with a short O antigen polysaccharide [extracellular] = Periplasmic lipopolysaccharide group O:7 with a short O antigen polysaccharide [periplasm]

Names: Lipopolysaccharide with a short O-antigenconsisting of 15 repeat unitsgroup O:7 export; Lipopolysaccharide with a short O-antigen consisting of 15 repeat units group O:7 lpt translocase via ATP binding cassette

Source identifiers: BiGG EX_LPS7_ST_e, BiGG LPS7TST
MetaNetX MNXR156578
